One subsystem of Nogales2020 - Genome-scale metabolic network of Pseudomonas putida (iJN1462) (BioModels BIOMD0000001093), a genome-scale metabolic model of Pseudomonas putida: 12 reactions and 19 genes.
The model assigns no subsystems; reactions are grouped by the KEGG pathway of their KEGG reaction, so a group may be only a fragment of its pathway.

- Coenzyme A + (S)-Methylmalonate semialdehyde + Nicotinamide adenine dinucleotide -> CO2 + Nicotinamide adenine dinucleotide - reduced + Propanoyl-CoA in the cytosol. (S)-Methylmalonate semialdehyde:NAD+ oxidoreductase (CoA-propanoylating) (EC 1.2.1.27), encoded by mmsA-II. Rhea 31049, 31050; KEGG R00935; MetaNetX MNXR101666.
- H2O + Oxaloacetate + Propanoyl-CoA -> 2-Methylcitrate + Coenzyme A + H+ in the cytosol. 2-methylcitrate synthase (EC 2.3.3.5), encoded by prpC. Rhea 23781, 23780; KEGG R00931; MetaNetX MNXR101417.
- 2-Methylcitrate -> Cis-2-Methylaconitate + H2O in the cytosol. 2-methylcitrate dehydratase (EC 4.2.1.79), encoded by prpD. Rhea 17725, 17728; KEGG R04424; MetaNetX MNXR101413.
- Cis-2-Methylaconitate + H2O <-> Methylisocitrate in the cytosol. 2-methylisocitrate dehydratase (EC 4.2.1.99), encoded by acnA-II. Rhea 17943, 17944; KEGG R04425; MetaNetX MNXR101580.
- Methylisocitrate <-> Pyruvate + Succinate in the cytosol. Methylisocitrate lyase (EC 4.1.3.30), encoded by mmgF. Rhea 16812, 16811; KEGG R00409; MetaNetX MNXR101415.
- Beta-Alanine + Pyruvate <-> L-Alanine + Malonate semialdehyde in the cytosol. B alanine pyruvate aminotransferase (EC 2.6.1.18), encoded by PP_0596. Rhea 14078, 14077; KEGG R00907; MetaNetX MNXR95865.
- Coenzyme A + Malonate semialdehyde + Nicotinamide adenine dinucleotide -> Acetyl-CoA + CO2 + Nicotinamide adenine dinucleotide - reduced in the cytosol. Methylmalonate-semialdehyde dehydrogenase (malonic semialdehyde) (EC 1.2.1.18, 1.2.1.27), encoded by mmsA-I. Rhea 22994, 22993; KEGG R00705; MetaNetX MNXR101665.
- 2 Acetyl-CoA <-> Acetoacetyl-CoA + Coenzyme A in the cytosol. Acetyl-CoA C-acetyltransferase (EC 2.3.1.9), encoded by fadA or yqeF or bktB. Rhea 21038, 21037; KEGG R00238; MetaNetX MNXR95194.
- Acetoacetyl-CoA + Coenzyme A -> 2 Acetyl-CoA in the cytosol. 3-ketoacyl-CoA thiolase (EC 2.3.1.9), encoded by pcaF-II or PP_2215. Rhea 21038, 21037; KEGG R00238; MetaNetX MNXR95194.
- Acetyl-CoA + ATP + Bicarbonate -> ADP + H+ + Malonyl CoA + Phosphate in the cytosol. Acetyl-CoA carboxylase (EC 6.4.1.2), encoded by accA and accB and accC and accD. Rhea 11308, 11311; KEGG R00742; MetaNetX MNXR95219.
- ATP + Coenzyme A + Succinate <-> ADP + Phosphate + Succinyl-CoA in the cytosol. Succinyl-CoA synthetase (ADP-forming) (EC 6.2.1.5), encoded by sucC and sucD. Rhea 17664, 17663; KEGG R00405; MetaNetX MNXR104635.
- Phosphate + Propanoyl-CoA -> Coenzyme A + Propanoyl phosphate in the cytosol. Phosphate acetyltransferase (EC 2.3.1.8, 2.3.1.222), encoded by pta. Rhea 28046, 28049; KEGG R00921; MetaNetX MNXR102416.

Subsystem: Propanoate metabolism